# RHOBTB3
Organism: Homo sapiens
Identifier: O94955
Protein name: Rho-related BTB domain-containing protein 3

Regulation collected from pathway and interaction resources:
CUX1 (Homeobox protein cut-like 1) induces transcription of RHOBTB3 [Pavlidis2021, ReMap, DoRothEA confidence D; PMID 19635798]
CUX1 (Protein CASP) induces transcription of RHOBTB3 [Pavlidis2021, ReMap, DoRothEA confidence D; PMID 19635798]
ESR1 (Estrogen receptor) regulates transcription of RHOBTB3 [HTRIdb, PAZAR, ReMap, DoRothEA confidence B; PMID 18414489]
FOXP3 (Forkhead box protein P3) regulates transcription of RHOBTB3 [HTRIdb; PMID 20554955]
hsa-miR-654-3p targets the mRNA of RHOBTB3 [miRTarBase; PMID 31928527]
Binding partners, no direction known: BHLHE40 [HuRI, IntAct; PMID 25416956, 31515488, 32296183]; RAB9A [Lit-BM-17, SPIKE; PMID 19490898]

Intercellular roles and location: intracellular